Ortholog: Fusariviridae RNA-directed RNA polymerase
KEGG ortholog K26642
Symbol: RdRp

Functional classification
- KEGG Orthology (KO) > Not Included in Pathway or Brite > Unclassified: genetic information processing > Viral proteins
